Oxaliplatin (part 4 of 10)
Rattus norvegicus, Comparative Toxicogenomics Database, MeSH D000077150

- [Oxaliplatin co-treated with Topotecan] results in decreased expression of ETS1 mRNA (PMID 25729387)
- [Oxaliplatin co-treated with Topotecan] results in increased expression of ETS2 mRNA (PMID 25729387)
- [Oxaliplatin co-treated with Topotecan] results in decreased expression of ETV1 mRNA (PMID 25729387)
- [Oxaliplatin co-treated with Topotecan] results in increased expression of ETV3 mRNA (PMID 25729387)
- [Oxaliplatin co-treated with Topotecan] results in increased expression of EVI2A mRNA (PMID 25729387)
- [Oxaliplatin co-treated with Topotecan] results in decreased expression of EVI5 mRNA (PMID 25729387)
- [Oxaliplatin co-treated with Topotecan] results in increased expression of EWSR1 mRNA (PMID 25729387)
- [Oxaliplatin co-treated with Topotecan] results in decreased expression of EXO1 mRNA (PMID 25729387)
- [Oxaliplatin co-treated with Topotecan] results in decreased expression of EXOC2 mRNA (PMID 25729387)
- [Oxaliplatin co-treated with Topotecan] results in increased expression of EXOC3L2 mRNA (PMID 25729387)
- [Oxaliplatin co-treated with Topotecan] results in decreased expression of EXOC4 mRNA (PMID 25729387)
- [Oxaliplatin co-treated with Topotecan] results in decreased expression of EXOC6 mRNA (PMID 25729387)
- [Oxaliplatin co-treated with Topotecan] results in decreased expression of EXOSC7 mRNA (PMID 25729387)
- [Oxaliplatin co-treated with Topotecan] results in decreased expression of EXOSC8 mRNA (PMID 25729387)
- [Oxaliplatin co-treated with Topotecan] results in decreased expression of EXT1 mRNA (PMID 25729387)
- [Oxaliplatin co-treated with Topotecan] results in decreased expression of EZH2 mRNA (PMID 25729387)
- [Oxaliplatin co-treated with Topotecan] results in increased expression of F11R mRNA (PMID 25729387)
- [Oxaliplatin co-treated with Topotecan] results in increased expression of F2R mRNA (PMID 25729387)
- [Oxaliplatin co-treated with Topotecan] results in increased expression of F2RL2 mRNA (PMID 25729387)
- [Oxaliplatin co-treated with Topotecan] results in increased expression of F2RL3 mRNA (PMID 25729387)
- [Oxaliplatin co-treated with Topotecan] results in increased expression of FABP4 mRNA (PMID 25729387)
- [Oxaliplatin co-treated with Topotecan] results in decreased expression of FADS1 mRNA (PMID 25729387)
- [Oxaliplatin co-treated with Topotecan] results in decreased expression of FADS2 mRNA (PMID 25729387)
- [Oxaliplatin co-treated with Topotecan] results in increased expression of FADS3 mRNA (PMID 25729387)
- [Oxaliplatin co-treated with Topotecan] results in decreased expression of FAF1 mRNA (PMID 25729387)
- [Oxaliplatin co-treated with Topotecan] results in decreased expression of FAM107B mRNA (PMID 25729387)
- [Oxaliplatin co-treated with Topotecan] results in increased expression of FAM114A1 mRNA (PMID 25729387)
- [Oxaliplatin co-treated with Topotecan] results in decreased expression of FAM117A mRNA (PMID 25729387)
- [Oxaliplatin co-treated with Topotecan] results in decreased expression of FAM136A mRNA (PMID 25729387)
- [Oxaliplatin co-treated with Topotecan] results in increased expression of FAM167B mRNA (PMID 25729387)
- [Oxaliplatin co-treated with Topotecan] results in decreased expression of FAM174A mRNA (PMID 25729387)
- [Oxaliplatin co-treated with Topotecan] results in increased expression of FAM184A mRNA (PMID 25729387)
- [Oxaliplatin co-treated with Topotecan] results in decreased expression of FAM193A mRNA (PMID 25729387)
- [Oxaliplatin co-treated with Topotecan] results in decreased expression of FAM20C mRNA (PMID 25729387)
- [Oxaliplatin co-treated with Topotecan] results in decreased expression of FAM210B mRNA (PMID 25729387)
- [Oxaliplatin co-treated with Topotecan] results in increased expression of FAM43A mRNA (PMID 25729387)
- [Oxaliplatin co-treated with Topotecan] results in decreased expression of FAM53B mRNA (PMID 25729387)
- [Oxaliplatin co-treated with Topotecan] results in decreased expression of FAM72A mRNA (PMID 25729387)
- [Oxaliplatin co-treated with Topotecan] results in decreased expression of FAM83D mRNA (PMID 25729387)
- [Oxaliplatin co-treated with Topotecan] results in decreased expression of FANCD2 mRNA (PMID 25729387)
- [Oxaliplatin co-treated with Topotecan] results in decreased expression of FARS2 mRNA (PMID 25729387)
- [Oxaliplatin co-treated with Topotecan] results in decreased expression of FASTKD5 mRNA (PMID 25729387)
- [Oxaliplatin co-treated with Topotecan] results in increased expression of FAT1 mRNA (PMID 25729387)
- [Oxaliplatin co-treated with Topotecan] results in increased expression of FBLIM1 mRNA (PMID 25729387)
- [Oxaliplatin co-treated with Topotecan] results in increased expression of FBLN5 mRNA (PMID 25729387)
- [Oxaliplatin co-treated with Topotecan] results in increased expression of FBN1 mRNA (PMID 25729387)
- [Oxaliplatin co-treated with Topotecan] results in increased expression of FBN2 mRNA (PMID 25729387)
- [Oxaliplatin co-treated with Topotecan] results in decreased expression of FBXO11 mRNA (PMID 25729387)
- [Oxaliplatin co-treated with Topotecan] results in decreased expression of FBXO3 mRNA (PMID 25729387)
- [Oxaliplatin co-treated with Topotecan] results in decreased expression of FBXO30 mRNA (PMID 25729387)
- [Oxaliplatin co-treated with Topotecan] results in decreased expression of FBXO33 mRNA (PMID 25729387)
- [Oxaliplatin co-treated with Topotecan] results in decreased expression of FBXO34 mRNA (PMID 25729387)
- [Oxaliplatin co-treated with Topotecan] results in decreased expression of FBXO5 mRNA (PMID 25729387)
- [Oxaliplatin co-treated with Topotecan] results in decreased expression of FBXW11 mRNA (PMID 25729387)
- [Oxaliplatin co-treated with Topotecan] results in increased expression of FCGR1A mRNA (PMID 25729387)
- [Oxaliplatin co-treated with Topotecan] results in increased expression of FCGR3A mRNA (PMID 25729387)
- [Oxaliplatin co-treated with Topotecan] results in decreased expression of FCHO2 mRNA (PMID 25729387)
- [Oxaliplatin co-treated with Topotecan] results in decreased expression of FCHSD2 mRNA (PMID 25729387)
- [Oxaliplatin co-treated with Topotecan] results in increased expression of FCMR mRNA (PMID 25729387)
- [Oxaliplatin co-treated with Topotecan] results in decreased expression of FCNB mRNA (PMID 25729387)
- [Oxaliplatin co-treated with Topotecan] results in decreased expression of FCRLA mRNA (PMID 25729387)
- [Oxaliplatin co-treated with Topotecan] results in decreased expression of FEN1 mRNA (PMID 25729387)
- [Oxaliplatin co-treated with Topotecan] results in increased expression of FERMT2 mRNA (PMID 25729387)
- [Oxaliplatin co-treated with Topotecan] results in increased expression of FEZ2 mRNA (PMID 25729387)
- [Oxaliplatin co-treated with Topotecan] results in increased expression of FGF7 mRNA (PMID 25729387)
- [Oxaliplatin co-treated with Topotecan] results in increased expression of FGFR1 mRNA (PMID 25729387)
- [Oxaliplatin co-treated with Topotecan] results in increased expression of FGFR2 mRNA (PMID 25729387)
- [Oxaliplatin co-treated with Topotecan] results in increased expression of FGL2 mRNA (PMID 25729387)
- [Oxaliplatin co-treated with Topotecan] results in decreased expression of FHDC1 mRNA (PMID 25729387)
- [Oxaliplatin co-treated with Topotecan] results in increased expression of FHL1 mRNA (PMID 25729387)
- [Oxaliplatin co-treated with Topotecan] results in increased expression of FHL2 mRNA (PMID 25729387)
- [Oxaliplatin co-treated with Topotecan] results in increased expression of FHL3 mRNA (PMID 25729387)
- [Oxaliplatin co-treated with Topotecan] results in increased expression of FHOD1 mRNA (PMID 25729387)
- [Oxaliplatin co-treated with Topotecan] results in increased expression of FILIP1L mRNA (PMID 25729387)
- [Oxaliplatin co-treated with Topotecan] results in increased expression of FKBP10 mRNA (PMID 25729387)
- [Oxaliplatin co-treated with Topotecan] results in increased expression of FKBP14 mRNA (PMID 25729387)
- [Oxaliplatin co-treated with Topotecan] results in increased expression of FKBP1A mRNA (PMID 25729387)
- [Oxaliplatin co-treated with Topotecan] results in decreased expression of FKBP5 mRNA (PMID 25729387)
- [Oxaliplatin co-treated with Topotecan] results in increased expression of FKBP7 mRNA (PMID 25729387)
- [Oxaliplatin co-treated with Topotecan] results in increased expression of FKBP9 mRNA (PMID 25729387)
- [Oxaliplatin co-treated with Topotecan] results in decreased expression of FLI1 mRNA (PMID 25729387)
- [Oxaliplatin co-treated with Topotecan] results in decreased expression of FMNL2 mRNA (PMID 25729387)
- [Oxaliplatin co-treated with Topotecan] results in increased expression of FMO1 mRNA (PMID 25729387)
- [Oxaliplatin co-treated with Topotecan] results in increased expression of FMO3 mRNA (PMID 25729387)
- [Oxaliplatin co-treated with Topotecan] results in decreased expression of FN1 mRNA (PMID 25729387)
- [Oxaliplatin co-treated with Topotecan] results in decreased expression of FN3K mRNA (PMID 25729387)
- [Oxaliplatin co-treated with Topotecan] results in decreased expression of FN3KRP mRNA (PMID 25729387)
- [Oxaliplatin co-treated with Topotecan] results in decreased expression of FNDC3B mRNA (PMID 25729387)
- [Oxaliplatin co-treated with Topotecan] results in decreased expression of FNTB mRNA (PMID 25729387)
- [Oxaliplatin co-treated with Topotecan] results in increased expression of FOLR2 mRNA (PMID 25729387)
- bilobalide inhibits the reaction [Oxaliplatin promotes the reaction [Morphine results in increased expression of FOS protein]] (PMID 32319158)
- [Oxaliplatin co-treated with Topotecan] results in increased expression of FOS mRNA (PMID 25729387)
- Oxaliplatin promotes the reaction [Morphine results in increased expression of FOS protein] (PMID 32319158)
- [SCH772984 co-treated with bilobalide] inhibits the reaction [Oxaliplatin promotes the reaction [Morphine results in increased expression of FOS protein]] (PMID 32319158)
- SCH772984 inhibits the reaction [Oxaliplatin promotes the reaction [Morphine results in increased expression of FOS protein]] (PMID 32319158)
- [Oxaliplatin co-treated with Topotecan] results in increased expression of FOSL1 mRNA (PMID 25729387)
- [Oxaliplatin co-treated with Topotecan] results in decreased expression of FOXJ3 mRNA (PMID 25729387)
- [Oxaliplatin co-treated with Topotecan] results in decreased expression of FOXM1 mRNA (PMID 25729387)
- [Oxaliplatin co-treated with Topotecan] results in decreased expression of FOXN3 mRNA (PMID 25729387)
- [Oxaliplatin co-treated with Topotecan] results in decreased expression of FOXP1 mRNA (PMID 25729387)
- [Oxaliplatin co-treated with Topotecan] results in increased expression of FPGS mRNA (PMID 25729387)
- [Oxaliplatin co-treated with Topotecan] affects the expression of FRMD6 mRNA (PMID 25729387)
- [Oxaliplatin co-treated with Topotecan] results in decreased expression of FRRS1 mRNA (PMID 25729387)
- [Oxaliplatin co-treated with Topotecan] results in decreased expression of FRS2 mRNA (PMID 25729387)
- [Oxaliplatin co-treated with Topotecan] results in decreased expression of FRY mRNA (PMID 25729387)
- [Oxaliplatin co-treated with Topotecan] results in increased expression of FST mRNA (PMID 25729387)
- [Oxaliplatin co-treated with Topotecan] results in increased expression of FSTL1 mRNA (PMID 25729387)
- [Oxaliplatin co-treated with Topotecan] results in decreased expression of FTO mRNA (PMID 25729387)
- [Oxaliplatin co-treated with Topotecan] results in decreased expression of FUBP1 mRNA (PMID 25729387)
- [Oxaliplatin co-treated with Topotecan] results in decreased expression of FUBP3 mRNA (PMID 25729387)
- [Oxaliplatin co-treated with Topotecan] results in decreased expression of FUT2 mRNA (PMID 25729387)
- [Oxaliplatin co-treated with Topotecan] results in decreased expression of FUT8 mRNA (PMID 25729387)
- [Oxaliplatin co-treated with Topotecan] results in decreased expression of FXN mRNA (PMID 25729387)
- [Oxaliplatin co-treated with Topotecan] results in increased expression of FYCO1 mRNA (PMID 25729387)
- [Oxaliplatin co-treated with Topotecan] results in decreased expression of FYN mRNA (PMID 25729387)
- [Oxaliplatin co-treated with Topotecan] results in increased expression of FYTTD1 mRNA (PMID 25729387)
- [Oxaliplatin co-treated with Topotecan] results in increased expression of FZD7 mRNA (PMID 25729387)
- [Oxaliplatin co-treated with Topotecan] results in increased expression of G0S2 mRNA (PMID 25729387)
- [Oxaliplatin co-treated with Topotecan] results in decreased expression of G2E3 mRNA (PMID 25729387)
- [Oxaliplatin co-treated with Topotecan] results in increased expression of GABARAPL1 mRNA (PMID 25729387)
- [Oxaliplatin co-treated with Topotecan] results in increased expression of GABBR1 mRNA (PMID 25729387)
- [Oxaliplatin co-treated with Topotecan] results in increased expression of GADD45A mRNA (PMID 25729387)
- [Oxaliplatin co-treated with Topotecan] results in increased expression of GADD45B mRNA (PMID 25729387)
- [Oxaliplatin co-treated with Topotecan] results in increased expression of GADD45G mRNA (PMID 25729387)
- [Oxaliplatin co-treated with Topotecan] results in decreased expression of GALK2 mRNA (PMID 25729387)
- [Oxaliplatin co-treated with Topotecan] results in decreased expression of GALNT7 mRNA (PMID 25729387)
- [Oxaliplatin co-treated with Topotecan] results in decreased expression of GAPVD1 mRNA (PMID 25729387)
- [Oxaliplatin co-treated with Topotecan] results in decreased expression of GAR1 mRNA (PMID 25729387)
- [Oxaliplatin co-treated with Topotecan] results in decreased expression of GART mRNA (PMID 25729387)
- [Oxaliplatin co-treated with Topotecan] results in decreased expression of GAS5 mRNA (PMID 25729387)
- [Oxaliplatin co-treated with Topotecan] results in increased expression of GAS6 mRNA (PMID 25729387)
- [Oxaliplatin co-treated with Topotecan] results in decreased expression of GAS7 mRNA (PMID 25729387)
- [Oxaliplatin co-treated with Topotecan] results in increased expression of GASK1B mRNA (PMID 25729387)
- [Oxaliplatin co-treated with Topotecan] results in decreased expression of GATA1 mRNA (PMID 25729387)
- [Oxaliplatin co-treated with Topotecan] results in increased expression of GATA3 mRNA (PMID 25729387)
- [Oxaliplatin co-treated with Topotecan] results in decreased expression of GBE1 mRNA (PMID 25729387)
- [Oxaliplatin co-treated with Topotecan] results in increased expression of GBP2 mRNA (PMID 25729387)
- [Oxaliplatin co-treated with Topotecan] results in increased expression of GBP4 mRNA (PMID 25729387)
- [Oxaliplatin co-treated with Topotecan] results in decreased expression of GCC2 mRNA (PMID 25729387)
- [Oxaliplatin co-treated with Topotecan] results in decreased expression of GCH1 mRNA (PMID 25729387)
- [Oxaliplatin co-treated with Topotecan] results in decreased expression of GCLC mRNA (PMID 25729387)
- [Topotecan co-treated with Oxaliplatin] results in decreased expression of GCLC mRNA (PMID 25729387)
- [Oxaliplatin co-treated with Topotecan] results in decreased expression of GCLM mRNA (PMID 25729387)
- [Oxaliplatin co-treated with Topotecan] results in increased expression of GCNT2 mRNA (PMID 25729387)
- [Oxaliplatin co-treated with Topotecan] results in increased expression of GDF10 mRNA (PMID 25729387)
- [Oxaliplatin co-treated with Topotecan] results in increased expression of GDF15 mRNA (PMID 25729387)
- [Oxaliplatin co-treated with Topotecan] results in increased expression of GDPD2 mRNA (PMID 25729387)
- [Oxaliplatin co-treated with Topotecan] results in decreased expression of GEMIN2 mRNA (PMID 25729387)
- [Oxaliplatin co-treated with Topotecan] results in decreased expression of GEMIN6 mRNA (PMID 25729387)
- Emodin inhibits the reaction [Oxaliplatin results in increased expression of GFAP protein] (PMID 36184831)
- Lycopene inhibits the reaction [Oxaliplatin results in increased expression of GFAP protein] (PMID 32544411)
- [Oxaliplatin co-treated with Topotecan] results in increased expression of GFER mRNA (PMID 25729387)
- [Oxaliplatin co-treated with Topotecan] results in decreased expression of GFI1 mRNA (PMID 25729387)
- [Oxaliplatin co-treated with Topotecan] results in increased expression of GGA2 mRNA (PMID 25729387)
- [Oxaliplatin co-treated with Topotecan] results in increased expression of GGCX mRNA (PMID 25729387)
- [Oxaliplatin co-treated with Topotecan] results in increased expression of GGT1 mRNA (PMID 25729387)
- [Oxaliplatin co-treated with Topotecan] results in increased expression of GGT5 mRNA (PMID 25729387)
- [Oxaliplatin co-treated with Topotecan] results in decreased expression of GGTA1 mRNA (PMID 25729387)
- [Oxaliplatin co-treated with Topotecan] results in increased expression of GHR mRNA (PMID 25729387)
- [Oxaliplatin co-treated with Topotecan] results in decreased expression of GID8 mRNA (PMID 25729387)
- [Oxaliplatin co-treated with Topotecan] results in decreased expression of GIGYF2 mRNA (PMID 25729387)
- [Oxaliplatin co-treated with Topotecan] results in increased expression of GIMAP4 mRNA (PMID 25729387)
- [Oxaliplatin co-treated with Topotecan] results in increased expression of GIMAP5 mRNA (PMID 25729387)
- [Oxaliplatin co-treated with Topotecan] results in decreased expression of GIN1 mRNA (PMID 25729387)
- [Oxaliplatin co-treated with Topotecan] results in decreased expression of GINM1 mRNA (PMID 25729387)
- [Oxaliplatin co-treated with Topotecan] results in decreased expression of GINS1 mRNA (PMID 25729387)
- [Oxaliplatin co-treated with Topotecan] results in decreased expression of GINS3 mRNA (PMID 25729387)
- [Oxaliplatin co-treated with Topotecan] results in increased expression of GJA1 mRNA (PMID 25729387)
- [Oxaliplatin co-treated with Topotecan] results in increased expression of GJB2 mRNA (PMID 25729387)
- [Oxaliplatin co-treated with Topotecan] results in decreased expression of GKAP1 mRNA (PMID 25729387)
- [Oxaliplatin co-treated with Topotecan] results in decreased expression of GLCCI1 mRNA (PMID 25729387)
- [Oxaliplatin co-treated with Topotecan] results in decreased expression of GLI4 mRNA (PMID 25729387)
- [Oxaliplatin co-treated with Topotecan] results in decreased expression of GLO1 mRNA (PMID 25729387)
- [Oxaliplatin co-treated with Topotecan] results in decreased expression of GLOD5 mRNA (PMID 25729387)
- [Oxaliplatin co-treated with Topotecan] results in decreased expression of GMNN mRNA (PMID 25729387)
- [Oxaliplatin co-treated with Topotecan] results in increased expression of GMPR mRNA (PMID 25729387)
- [Oxaliplatin co-treated with Topotecan] results in decreased expression of GMPS mRNA (PMID 25729387)
- [Oxaliplatin co-treated with Topotecan] results in increased expression of GNB5 mRNA (PMID 25729387)
- [Oxaliplatin co-treated with Topotecan] results in increased expression of GNG11 mRNA (PMID 25729387)
- [Oxaliplatin co-treated with Topotecan] results in increased expression of GNGT2 mRNA (PMID 25729387)
- [Oxaliplatin co-treated with Topotecan] results in decreased expression of GOLGA4 mRNA (PMID 25729387)
- [Oxaliplatin co-treated with Topotecan] results in increased expression of GOLM1 mRNA (PMID 25729387)
- [Oxaliplatin co-treated with Topotecan] results in increased expression of GPC1 mRNA (PMID 25729387)
- [Oxaliplatin co-treated with Topotecan] results in decreased expression of GPCPD1 mRNA (PMID 25729387)
- [Oxaliplatin co-treated with Topotecan] results in decreased expression of GPHN mRNA (PMID 25729387)
- [Oxaliplatin co-treated with Topotecan] results in increased expression of GPIHBP1 mRNA (PMID 25729387)
- [Oxaliplatin co-treated with Topotecan] results in increased expression of GPM6B mRNA (PMID 25729387)
- [Oxaliplatin co-treated with Topotecan] results in increased expression of GPNMB mRNA (PMID 25729387)
- [Oxaliplatin co-treated with Topotecan] results in increased expression of GPR176 mRNA (PMID 25729387)
- [Oxaliplatin co-treated with Topotecan] results in increased expression of GPR182 mRNA (PMID 25729387)
- [Oxaliplatin co-treated with Topotecan] results in decreased expression of GPR19 mRNA (PMID 25729387)
- [Oxaliplatin co-treated with Topotecan] results in increased expression of GPR68 mRNA (PMID 25729387)
- [Oxaliplatin co-treated with Topotecan] results in decreased expression of GPR89B mRNA (PMID 25729387)
- [Oxaliplatin co-treated with Topotecan] results in decreased expression of GPSM2 mRNA (PMID 25729387)
- naringin inhibits the reaction [Oxaliplatin results in increased activity of GPT protein] (PMID 38037725)
- [Oxaliplatin co-treated with Topotecan] results in increased expression of GPX3 mRNA (PMID 25729387)
- [Oxaliplatin co-treated with Topotecan] results in increased expression of GPX7 mRNA (PMID 25729387)
- [Oxaliplatin co-treated with Topotecan] results in increased expression of GPX8 mRNA (PMID 25729387)
- [Oxaliplatin co-treated with Topotecan] results in decreased expression of GRAMD2B mRNA (PMID 25729387)
- [Oxaliplatin co-treated with Topotecan] results in decreased expression of GRB10 mRNA (PMID 25729387)
- [Oxaliplatin co-treated with Topotecan] results in increased expression of GRB14 mRNA (PMID 25729387)
- [Oxaliplatin co-treated with Topotecan] results in increased expression of GREM1 mRNA (PMID 25729387)
- [Oxaliplatin co-treated with Topotecan] results in decreased expression of GRK5 mRNA (PMID 25729387)
- [Oxaliplatin co-treated with Topotecan] results in decreased expression of GRPEL2 mRNA (PMID 25729387)
- [Oxaliplatin co-treated with Topotecan] results in decreased expression of GSK3B mRNA (PMID 25729387)
- [Oxaliplatin co-treated with Topotecan] results in increased expression of GSTA3 mRNA (PMID 25729387)
- [Oxaliplatin co-treated with Topotecan] results in decreased expression of GSTA4 mRNA (PMID 25729387)
- [Oxaliplatin co-treated with Topotecan] results in decreased expression of GSTCD mRNA (PMID 25729387)
- [Oxaliplatin co-treated with Topotecan] results in increased expression of GSTM2 mRNA (PMID 25729387)
- [Oxaliplatin co-treated with Topotecan] results in decreased expression of GSTM5 mRNA (PMID 25729387)
- [Oxaliplatin co-treated with Topotecan] results in increased expression of GSTT3 mRNA (PMID 25729387)
- [Oxaliplatin co-treated with Topotecan] results in decreased expression of GTDC1 mRNA (PMID 25729387)
- [Oxaliplatin co-treated with Topotecan] results in decreased expression of GTF2F2 mRNA (PMID 25729387)
- [Oxaliplatin co-treated with Topotecan] results in increased expression of GTF2IRD1 mRNA (PMID 25729387)
- [Oxaliplatin co-treated with Topotecan] results in decreased expression of GTPBP10 mRNA (PMID 25729387)
- [Oxaliplatin co-treated with Topotecan] results in increased expression of GTSE1 mRNA (PMID 25729387)
- [Oxaliplatin co-treated with Topotecan] results in increased expression of GUCY1A1 mRNA (PMID 25729387)
- [Oxaliplatin co-treated with Topotecan] results in increased expression of GUCY1B1 mRNA (PMID 25729387)
- [Oxaliplatin co-treated with Topotecan] results in decreased expression of GYPC mRNA (PMID 25729387)
- [Oxaliplatin co-treated with Topotecan] results in increased expression of GZMB mRNA (PMID 25729387)
- [Oxaliplatin co-treated with Topotecan] results in increased expression of GZMM mRNA (PMID 25729387)
- [Oxaliplatin co-treated with Topotecan] results in decreased expression of H1F0 mRNA (PMID 25729387)
- [Oxaliplatin co-treated with Topotecan] results in decreased expression of H1F10 mRNA (PMID 25729387)
- [Oxaliplatin co-treated with Topotecan] results in increased expression of H2AC25 mRNA (PMID 25729387)
- [Oxaliplatin co-treated with Topotecan] results in decreased expression of H2AX mRNA (PMID 25729387)
- [Oxaliplatin co-treated with Topotecan] results in decreased expression of H2AZ2 mRNA (PMID 25729387)
- [Oxaliplatin co-treated with Topotecan] results in increased expression of H3C7 mRNA (PMID 25729387)
- [Oxaliplatin co-treated with Topotecan] results in increased expression of H4C8 mRNA (PMID 25729387)
- [Oxaliplatin co-treated with Topotecan] results in decreased expression of HACD2 mRNA (PMID 25729387)
- [Oxaliplatin co-treated with Topotecan] results in decreased expression of HACD3 mRNA (PMID 25729387)
- [Oxaliplatin co-treated with Topotecan] results in increased expression of HACD4 mRNA (PMID 25729387)
- [Oxaliplatin co-treated with Topotecan] results in decreased expression of HACE1 mRNA (PMID 25729387)
- [Oxaliplatin co-treated with Topotecan] results in decreased expression of HARS1 mRNA (PMID 25729387)
- [Oxaliplatin co-treated with Topotecan] results in increased expression of HAS2 mRNA (PMID 25729387)
- [Oxaliplatin co-treated with Topotecan] results in decreased expression of HAT1 mRNA (PMID 25729387)
- [Oxaliplatin co-treated with Topotecan] results in decreased expression of HAUS1 mRNA (PMID 25729387)
- [Oxaliplatin co-treated with Topotecan] results in decreased expression of HAUS4 mRNA (PMID 25729387)
- [Oxaliplatin co-treated with Topotecan] results in increased expression of HBE1 mRNA (PMID 25729387)
- [Oxaliplatin co-treated with Topotecan] results in decreased expression of HCCS mRNA (PMID 25729387)
- [Oxaliplatin co-treated with Topotecan] results in decreased expression of HCFC1 mRNA (PMID 25729387)
- [Oxaliplatin co-treated with Topotecan] results in decreased expression of HDAC8 mRNA (PMID 25729387)
- [Oxaliplatin co-treated with Topotecan] results in decreased expression of HDDC2 mRNA (PMID 25729387)
- [Oxaliplatin co-treated with Topotecan] results in decreased expression of HDGF mRNA (PMID 25729387)
- [Oxaliplatin co-treated with Topotecan] results in decreased expression of HEATR5A mRNA (PMID 25729387)
- [Oxaliplatin co-treated with Topotecan] results in decreased expression of HEBP1 mRNA (PMID 25729387)
- [Oxaliplatin co-treated with Topotecan] results in decreased expression of HECTD1 mRNA (PMID 25729387)
- [Oxaliplatin co-treated with Topotecan] results in decreased expression of HECTD4 mRNA (PMID 25729387)
- [Oxaliplatin co-treated with Topotecan] results in decreased expression of HELLS mRNA (PMID 25729387)
- [Oxaliplatin co-treated with Topotecan] results in increased expression of HELZ2 mRNA (PMID 25729387)
- [Oxaliplatin co-treated with Topotecan] results in decreased expression of HEMGN mRNA (PMID 25729387)
- [Oxaliplatin co-treated with Topotecan] results in decreased expression of HERC1 mRNA (PMID 25729387)
- [Oxaliplatin co-treated with Topotecan] results in decreased expression of HERC2 mRNA (PMID 25729387)
- [Oxaliplatin co-treated with Topotecan] results in decreased expression of HERC3 mRNA (PMID 25729387)
- [Oxaliplatin co-treated with Topotecan] results in decreased expression of HERC4 mRNA (PMID 25729387)
- [Oxaliplatin co-treated with Topotecan] results in increased expression of HERC6 mRNA (PMID 25729387)
- [Oxaliplatin co-treated with Topotecan] results in increased expression of HES1 mRNA (PMID 25729387)
- [Oxaliplatin co-treated with Topotecan] results in increased expression of HES6 mRNA (PMID 25729387)
- [Oxaliplatin co-treated with Topotecan] results in increased expression of HEXIM1 mRNA (PMID 25729387)
- [Oxaliplatin co-treated with Topotecan] results in increased expression of HEY1 mRNA (PMID 25729387)
- [Oxaliplatin co-treated with Topotecan] results in increased expression of HEY2 mRNA (PMID 25729387)
- [Oxaliplatin co-treated with Topotecan] results in increased expression of HIF1A mRNA (PMID 25729387)
- [Oxaliplatin co-treated with Topotecan] results in increased expression of HIGD1A mRNA (PMID 25729387)
- [Oxaliplatin co-treated with Topotecan] results in decreased expression of HIPK1 mRNA (PMID 25729387)
- [Oxaliplatin co-treated with Topotecan] results in decreased expression of HIRA mRNA (PMID 25729387)
- [Oxaliplatin co-treated with Topotecan] results in decreased expression of HIRIP3 mRNA (PMID 25729387)
- [Oxaliplatin co-treated with Topotecan] results in decreased expression of HIST3H2BA mRNA (PMID 25729387)
- [Topotecan co-treated with Oxaliplatin] results in decreased expression of HIST3H2BA mRNA (PMID 25729387)
- [Oxaliplatin co-treated with Topotecan] results in decreased expression of HIVEP1 mRNA (PMID 25729387)
- [Oxaliplatin co-treated with Topotecan] results in decreased expression of HK1 mRNA (PMID 25729387)
- [Oxaliplatin co-treated with Topotecan] results in decreased expression of HMBS mRNA (PMID 25729387)
- [Oxaliplatin co-treated with Topotecan] results in decreased expression of HMCES mRNA (PMID 25729387)
- [Oxaliplatin co-treated with Topotecan] results in decreased expression of HMG20A mRNA (PMID 25729387)
- [Oxaliplatin co-treated with Topotecan] results in decreased expression of HMGB1 mRNA (PMID 25729387)
- [Oxaliplatin co-treated with Topotecan] results in decreased expression of HMGB3 mRNA (PMID 25729387)
- [Oxaliplatin co-treated with Topotecan] results in decreased expression of HMGN5B mRNA (PMID 25729387)
- [Oxaliplatin co-treated with Topotecan] results in decreased expression of HMMR mRNA (PMID 25729387)
